RHEA:77527: hexanal + hydrogen cyanide = (2S)-2-hydroxyheptanenitrile

Left side:
- hexanal: CHEBI:88528; formula C6H12O, charge 0; SMILES CCCCCC=O
- hydrogen cyanide: CHEBI:18407; formula CHN, charge 0; SMILES C#N
Right side:
- (2S)-2-hydroxyheptanenitrile: CHEBI:197364; formula C7H13NO, charge 0; SMILES CCCCC[C@H](O)C#N
Reaction SMILES (left to right): [H]C(=O)CCCCC.C#N>>CCCCC[C@H](O)C#N
Status: approved, chemically balanced.
Gene Ontology function: GO:0052891 aliphatic (S)-hydroxynitrile lyase activity
Comment: Published in: Klempier N., Griengl H. Aliphatic (S)-cyanohydrins by enzyme catalyzed synthesis. Tetrahedron Lett. 34:4769-4772 (1993) DOI=10.1016/S0040-4039(00)74084-6
Specific form of: a monosubstituted aliphatic (S)-hydroxynitrile = an aldehyde + hydrogen cyanide (RHEA:56588)

Enzymes curated in Swiss-Prot (1 proteins, 1 organisms):
- Hevea brasiliensis (Para rubber tree) (Siphonia brasiliensis): HNL, (S)-hydroxynitrile lyase (P52704; experimental)
